iYL1228: Alanine and Aspartate Metabolism
Organism: Klebsiella pneumoniae subsp. pneumoniae MGH 78578
8 reactions and 10 genes.

reaction | equation | compartment | EC | gene rule | PMID
ASNNpp: L-asparaginase | L-Asparagine + H2O → L-Aspartate + Ammonium | periplasm | 3.5.1.38, 3.5.5.4, 3.5.1.1 | KPN_01165 | -
ALAR: Alanine racemase | L-Alanine ⇌ D-Alanine | cytosol | 5.1.1.1 | alr [KPN_04440] or alr [KPN_02308] | -
VPAMTr: Valine-pyruvate aminotransferase | 3-Methyl-2-oxobutanoate + L-Alanine → Pyruvate + L-Valine | cytosol | 2.6.1.66 | avtA [KPN_03936] | -
ASNN: L-asparaginase | L-Asparagine + H2O → L-Aspartate + Ammonium | cytosol | 3.5.1.38, 3.5.5.4, 3.5.1.1 | ansA [KPN_01203] or ybiK [KPN_00861] | -
ASNS1: Asparagine synthase (glutamine-hydrolysing) | L-Aspartate + ATP C10H12N5O13P3 + L-Glutamine + H2O → AMP C10H12N5O7P + L-Asparagine + L-Glutamate + H+ + Diphosphate | cytosol | 6.3.5.4 | asnB [KPN_00695] | -
ASPTA: Aspartate transaminase | 2-Oxoglutarate + L-Aspartate ⇌ L-Glutamate + Oxaloacetate | cytosol | 2.6.1.1 | ybdL [KPN_00645] or aspC [KPN_00955] | -
ASNS2: Asparagine synthetase | L-Aspartate + ATP C10H12N5O13P3 + Ammonium → AMP C10H12N5O7P + L-Asparagine + H+ + Diphosphate | cytosol | 6.3.1.1, 6.3.5.4 | asnA [KPN_04149] | -
ASPT: L-aspartase | L-Aspartate → Fumarate + Ammonium | cytosol | 4.3.1.1 | aspA [KPN_04529] | -

Genes: ansA, ybiK, KPN_01165, asnB, asnA, alr, aspA, ybdL, aspC, avtA